Organism: Bacillus subtilis 168
Source: SubtiWiki

Repressed targets (1):
- tlrB (BSU_39010), 23S rRNA (guanine-N(1)-)-methyltransferase: attenuation

Regulon: tlrBL regulon
leader peptide
Locus: new_4005137_4005322_c
